Ortholog: competence protein ComK
KEGG ortholog K02250
Symbol: comK

Pathways
* Quorum sensing (map02024)

Functional classification
* KEGG Orthology (KO) > Brite Hierarchies > Protein families: genetic information processing > Transcription factors
* KEGG Orthology (KO) > Brite Hierarchies > Protein families: signaling and cellular processes > Secretion system
* Transcription factors > Prokaryotic type > Other transcription factors > Others
* Secretion system > Type II secretion system > Competence-related DNA transformation transporter (DNA-T) related proteins

Genes in model organisms
* Bacillus subtilis subsp. subtilis 168: comK

Cross-references
* COG: COG4903

References
* van Sinderen D et al. Molecular cloning and sequence of comK, a gene required for genetic competence in Bacillus subtilis. Mol Microbiol 11:695-703 (1994) PMID:8196543
* Ogura M et al. Whole-genome analysis of genes regulated by the Bacillus subtilis competence transcription factor ComK. J Bacteriol 184:2344-51 (2002) doi:10.1128/JB.184.9.2344-2351.2002
